coptisine
Mus musculus, Comparative Toxicogenomics Database, MeSH C034384

Coptisine results in increased phosphorylation of protein:
- Akt1 (PMID 32535096)

Interactions in context:
- [Xiao-Ke-An results in increased abundance of coptisine] which results in decreased activity of DPP4 protein (PMID 32535096)

Effects on cell and tissue processes:
- [coptisine results in decreased fat cell differentiation] which results in decreased lipid droplet formation, in 3T3-L1 Cells (PMID 32535096)
- [coptisine affects glycolipid metabolic process] which results in decreased abundance of Cholesterol, in 3T3-L1 Cells (PMID 32535096)
- [coptisine affects glycolipid metabolic process] which results in decreased abundance of Triglycerides, in 3T3-L1 Cells (PMID 32535096)
- coptisine results in increased xenobiotic detoxification by transmembrane export across the plasma membrane, in Melanocytes, Cell Line, Tumor (PMID 20410605)
- [coptisine results in increased xenobiotic detoxification by transmembrane export across the plasma membrane] which results in increased export of Fluorescent Dyes, in Melanocytes, Cell Line, Tumor (PMID 20410605)
